EC 3.6.1.63: alpha-D-ribose 1-methylphosphonate 5-triphosphate diphosphatase (BRENDA)
Reaction: alpha-D-ribose 1-methylphosphonate 5-triphosphate + H2O = alpha-D-ribose 1-methylphosphonate 5-phosphate + diphosphate
Class: Hydrolases > Acting on acid anhydrides > In phosphorus-containing anhydrides
Synonyms: phnM
MetaCyc pathways: (aminomethyl)phosphonate degradation; glyphosate degradation III; methylphosphonate degradation I; methylphosphonate degradation II

Protein:
- Escherichia coli [Yakovleva 1998, Wanner 1992, Kamat 2011]

Reaction and mechanism:
- alpha-D-ribose 1-methylphosphonate 5-triphosphate + H2O = alpha-D-ribose 1-methylphosphonate 5-phosphate + diphosphate (when the hydrolysis reaction of D-ribose-5-triphosphate catalyzed by PhnM is conducted in oxygen-18 labeled water, the oxygen-18 is found exclusively in D-ribose-5-phosphate and not in diphosphate. Therefore, water attacks the alpha-phosphoryl group of D-ribose-5-triphosphate rather than the beta-phosphoryl group); Escherichia coli [Kamat 2011]

Substrates and products:
- alpha-D-ribose 1-methylphosphonate 5-triphosphate + H2O -> alpha-D-ribose 1-methylphosphonate 5-phosphate + diphosphate; Escherichia coli [Kamat 2011]
- D-ribose 5-diphosphate + H2O -> D-ribose 5-phosphate + phosphate; Escherichia coli [Kamat 2011]
- D-ribose 5-triphosphate + H2O -> D-ribose 5-phosphate + phosphate; Escherichia coli [Kamat 2011]

Metals and ions:
- Mg2+; Escherichia coli [Kamat 2011]
- Zn2+; Escherichia coli [Kamat 2011]

kcat/KM:
- 110 mM-1 s-1 for alpha-D-ribose 1-methylphosphonate 5-triphosphate (pH 8.5, temperature not specified in the publication); Escherichia coli [Kamat 2011]

Function:
- malfunction (in vivo complementation of the strains, in which phnC to phnP or phnH to phnP are deleted, with plasmids carrying various fragments of the phn operon reveal that the expression of phnC-phnP gene products is essential to restore growth on minimal medium with phosphonate as the sole phosphorus source, while phnG-phnM gene products are required for carbon-phosphorus lyase activity. The minimum size of the DNA required for the whole-cell carbon-phosphorus lyase activity is determined to be a 5.8-kb fragment, encompassing the phnG to phnM genes); Escherichia coli [Yakovleva 1998]
- physiological function (nine gene products (PhnG, PhnH, PhnI, PhnJ, PhnK, PhnL, PhnM, PhnN, and PhnP) comprise a membrane-associated carbon-phosphorus lyase enzyme complex); Escherichia coli [Wanner 1992]

Localisation:
- plasma membrane (membrane protein); Escherichia coli [Wanner 1992]

Molecular weight:
- 41700 Da (SDS-PAGE); Escherichia coli [Wanner 1992]

pH optimum:
- 8.5 (assay at); Escherichia coli [Kamat 2011]

Cloning:
- cloned into the pSPORT1 vector and expressed in Escherichia coli; Escherichia coli [Yakovleva 1998]
- expressed in Escherichia coli; Escherichia coli [Kamat 2011]

Purification:
- purified using gel filtration with a High Load Superdex 200 26/60 prep grade column followed by anion exchange chromatography; Escherichia coli [Kamat 2011]

Names used:
- phnM; Escherichia coli [Yakovleva 1998, Wanner 1992, Kamat 2011]

References:
[Yakovleva 1998] Yakovleva, G.M.; Kim, S.K.; Wanner, B.L. Phosphate-independent expression of the carbon-phosphorus lyase activity of Escherichia coli (1998), Appl. Microbiol. Biotechnol., 49, 573-578.
[Wanner 1992] Wanner, B.; Metcalf, W. Molecular genetic studies of a 10.9-kb operon in Escherichia coli for phosphonate uptake and biodegradation (1992), FEMS Microbiol. Lett., 100, 133-139.
[Kamat 2011] Kamat, S.S.; Williams, H.J.; Raushel, F.M. Intermediates in the transformation of phosphonates to phosphate by bacteria (2011), Nature, 480, 570-573.